MNXR201472: reaction in the MetaNetX namespace

Reaction: UDP (MNXM1102128) + 3-O-(beta-D-glucosyl-(1->3)-alpha-L-fucosyl)-L-threonyl-[protein] (MNXM1563339) = UDP-alpha-D-glucose (MNXM1364019) + 3-O-(alpha-L-fucosyl)-L-threonyl-[protein] (MNXM1563330)
Not balanced or not checked.
Compounds:
- UDP (MNXM1102128; chebi:58223), C9H11N2O12P2, charge -3, SMILES O=C1C=CN([C@@H]2O[C@H](COP(=O)([O-])OP(=O)([O-])[O-])[C@@H](O)[C@H]2O)C(=O)N1
- 3-O-(beta-D-glucosyl-(1->3)-alpha-L-fucosyl)-L-threonyl-[protein] (MNXM1563339; rheaG:17927)
- UDP-alpha-D-glucose (MNXM1364019; chebi:58885), C15H22N2O17P2, charge -2, SMILES O=C1C=CN([C@@H]2O[C@H](COP(=O)([O-])OP(=O)([O-])O[C@H]3O[C@H](CO)[C@@H](O)[C@H](O)[C@H]3O)[C@@H](O)[C@H]2O)C(=O)N1
- 3-O-(alpha-L-fucosyl)-L-threonyl-[protein] (MNXM1563330; rheaG:17915)

The same reaction in each source database:
- Rhea 70547: 3-O-(alpha-L-fucosyl)-L-threonyl-[protein] + UDP-alpha-D-glucose = 3-O-(beta-D-glucosyl-(1->3)-alpha-L-fucosyl)-L-threonyl-[protein] + UDP + H(+)
